centrosomin
KEGG ortholog K16718
Symbol: CNN

[Genes in model organisms]
  Drosophila melanogaster (fruit fly): cnn
